Neuropeptide
Organism: Homo sapiens
Source: NeuronChatDB

Ligand -> receptor pairs (+ joins subunits):
- VIP -> VIPR1
- VIP -> VIPR2
- NPY -> NPY1R
- NPY -> NPY2R
- NPY -> NPY5R
- SST -> SSTR1
- SST -> SSTR2
- SST -> SSTR3
- SST -> SSTR4
- PENK -> OPRD1
- PENK -> OPRM1
- TAC3 -> TACR3
- CCK -> CCKBR
- CRH -> CRHR1
- CRH -> CRHR2
- TAC1 -> TACR1
- PDYN -> OPRD1
- PDYN -> OPRK1
- PDYN -> OPRM1
- CORT -> SSTR1
- CORT -> SSTR2
- CORT -> SSTR3
- CORT -> SSTR4
- PTHLH -> PTH1R
- PNOC -> OPRL1
- ADCYAP1 -> ADCYAP1R1
- ADCYAP1 -> VIPR1
- ADCYAP1 -> VIPR2
- TRH -> TRHR
- GRP -> GRPR
- NMB -> NMBR
- NTS -> NTSR1
- NTS -> NTSR2
- RLN1 -> RXFP1
- RLN1 -> RXFP2
- RLN1 -> RXFP3

Ligand-side genes: ADCYAP1 (Pituitary adenylate cyclase-activating polypeptide); CCK (Cholecystokinin); CORT (Cortistatin); CRH (Corticotropin-releasing hormone); GRP (Gastrin-releasing peptide); NMB (Neuromedin-B); NPY (Pro-neuropeptide Y); NTS (Neurotensin/neuromedin N); PDYN (Proenkephalin-B); PENK (Proenkephalin-A); PNOC (Prepronociceptin); PTHLH (Parathyroid hormone-related protein); RLN1 (Prorelaxin H1); SST (Somatostatin); TAC1 (Protachykinin-1); TAC3 (Tachykinin-3); TRH (Pro-thyrotropin-releasing hormone); VIP (VIP peptides)
Receptor genes: ADCYAP1R1 (Pituitary adenylate cyclase-activating polypeptide type I receptor); CCKBR (Gastrin/cholecystokinin type B receptor); CRHR1 (Corticotropin-releasing hormone receptor 1); CRHR2 (Corticotropin-releasing hormone receptor 2); GRPR (Gastrin-releasing peptide receptor); NMBR (Neuromedin-B receptor); NPY1R (Neuropeptide Y receptor type 1); NPY2R (Neuropeptide Y receptor type 2); NPY5R (Neuropeptide Y receptor type 5); NTSR1 (Neurotensin receptor type 1); NTSR2 (Neurotensin receptor type 2); OPRD1 (Delta-type opioid receptor); OPRK1 (Kappa-type opioid receptor); OPRL1 (Nociceptin receptor); OPRM1 (Mu-type opioid receptor); PTH1R (Parathyroid hormone/parathyroid hormone-related peptide receptor); RXFP1 (Relaxin receptor 1); RXFP2 (Relaxin receptor 2); RXFP3 (Relaxin-3 receptor 1); SSTR1 (Somatostatin receptor type 1); SSTR2 (Somatostatin receptor type 2); SSTR3 (Somatostatin receptor type 3); SSTR4 (Somatostatin receptor type 4); TACR1 (Substance-P receptor); TACR3 (Neuromedin-K receptor); TRHR (Thyrotropin-releasing hormone receptor); VIPR1 (Vasoactive intestinal polypeptide receptor 1); VIPR2 (Vasoactive intestinal polypeptide receptor 2)